MNXR107294: geranylgeranyl-diphosphate diphosphate-lyase (cyclizing)

Reaction: diphosphate + casbene = (2E,6E,10E)-geranylgeranyl diphosphate
Mass and charge balanced.
Compounds:
- diphosphate (MNXM11; chebi:33019), HO7P2, charge -3, SMILES [H]OP(=O)([O-])OP(=O)([O-])[O-]
- casbene (MNXM1363846; chebi:17695), C20H32, charge 0, SMILES C/C1=C\CC/C(C)=C/C2C(CC/C(C)=C/CC1)C2(C)C
- (2E,6E,10E)-geranylgeranyl diphosphate (MNXM728266; chebi:58756), C20H33O7P2, charge -3, SMILES CC(C)=CCC/C(C)=C/CC/C(C)=C/CC/C(C)=C/COP(=O)([O-])OP(=O)([O-])[O-]
EC numbers: 4.2.3.8 (casbene synthase)

The same reaction in each source database:
- KEGG R02064 (geranylgeranyl-diphosphate diphosphate-lyase (cyclizing)): Geranylgeranyl diphosphate <=> Casbene + Diphosphate
- MetaCyc CASBENE-SYNTHASE-RXN: geranylgeranyl diphosphate => diphosphate + casbene
- Rhea 14901: (2E,6E,10E)-geranylgeranyl diphosphate = casbene + diphosphate
- ModelSEED rxn01488 (Geranylgeranyl-diphosphate diphosphate-lyase (cyclizing); Geranylgeranyl-diphosphate pyrophosphate-lyase (cyclizing); R02064; casbene synthase; casbene synthetase; geranylgeranyl-diphosphate diphosphate-lyase (cyclizing); geranylgeranyl-diphosphate diphosphate-lyase (cyclizing, casbene-forming)): Geranylgeranyl diphosphate = PPi + H+ + Casbene
